MNXR194247: reaction in the MetaNetX namespace

Reaction: L-alanine + 1-phenylpropan-1-one = 1-phenylpropylamine + pyruvate
Mass and charge balanced.
Compounds:
- L-alanine (MNXM1105732; chebi:57972), C3H7NO2, charge 0, SMILES C[C@H]([NH3+])C(=O)[O-]
- 1-phenylpropan-1-one (MNXM78231; chebi:425902), C9H10O, charge 0, SMILES CCC(=O)C1=CC=CC=C1
- 1-phenylpropylamine (MNXM1115091; chebi:150015), C9H14N, charge 1, SMILES CCC([NH3+])C1=CC=CC=C1
- pyruvate (MNXM23; chebi:15361), C3H3O3, charge -1, SMILES CC(=O)C(=O)[O-]

The same reaction in each source database:
- Rhea 64304: 1-phenylpropylamine + pyruvate = 1-phenylpropan-1-one + L-alanine
